A pathway in Rattus norvegicus.

Steps of the pathway:
- 3-(2-Aminoethyl) -1H-indol-5-ol is linked to 5-Hydroxyindoleacetaldehyde
- 3-(2-Aminoethyl) -1H-indol-5-ol -> 5-Methoxytryptamine
- 3-(2-Aminoethyl) -1H-indol-5-ol -> Formyl-5-hydroxykynurenamine
- 3-(2-Aminoethyl) -1H-indol-5-ol -> N-Methylserotonin
- 3-(2-Aminoethyl) -1H-indol-5-ol is linked to N-Acetylserotonin
- 3-(2-Aminoethyl) -1H-indol-5-ol is linked to 5-Hydroxy -L-tryptophan
- 5-Hydroxyindoleacetaldehyde -> 5-Hydroxyindoleacetate
- 5-Hydroxyindoleacetate -> 5-Methoxyindoleacetate
- 5-Hydroxyindoleacetate -> 5-Hydroxyindoleacetylglycine
- N-Acetylserotonin is linked to Melatonin
- Melatonin -> 6-Hydroxymelatonin
- Melatonin -> Formyl-N-acetyl-5- methoxykynurenamine
- 5-Hydroxy -L-tryptophan -> 5-Hydroxy-N-formylkynurenine
- 5-Hydroxy -L-tryptophan -> 5-Hydroxyindolepyruvate
- 5-Hydroxy-N-formylkynurenine -> 5-Hydroxykynurenine
- 5-Hydroxykynurenine -> 4-(2-Amino-5-hydroxyphenyl) -2,4-dioxobutanoate
- 5-Hydroxykynurenine -> 5-Hydroxykynurenamine
- 4-(2-Amino-5-hydroxyphenyl) -2,4-dioxobutanoate -> 6-Hydroxykynurenate
- 5-Hydroxykynurenamine -> 4,6-Dihydroxyquinoline
- Indolelactate is linked to 6-Hydroxyindolelactate
- Indolelactate is linked to Indolepyruvate
- Indolepyruvate is linked to 3-Methylindolepyruvate
- Indolepyruvate is linked to Indole-3-acetaldehyde
- Indole-3-acetaldehyde -> Indole-3-acetate
- Indole-3-acetate -> 3-Methyldioxyindole
- Indole-3-acetate -> 2-Formamino benzoylacetate
- 2-Formamino benzoylacetate -> Anthranilate
- Anthranilate -> Benzoate degradation via hydroxylation (dashed line)
- Anthranilate -> Indole-3-acetaldoxime
- Indole-3-acetaldoxime -> Glucobrassicin
- Glucobrassicin is linked to 3-Indoleacetonitrile
- 3-Indoleacetonitrile is linked to Indole-3-acetate
- 3-Indoleacetonitrile is linked to Indole-3-acetamide
- Indole-3-acetamide is linked to L-Tryptophan
- Indole-3-acetamide is linked to Indole-3-acetate
- L-Tryptophan -> 5-Hydroxy -L-tryptophan
- L-Tryptophan is linked to Indole
- L-Tryptophan is linked to L-Tryptophanyl-tRNA
- L-Tryptophan is linked to 3-Indoleglycolaldehyde
- L-Tryptophan -> Indolepyruvate
- L-Tryptophan is linked to Formylkynurenine
- Indole -> N-Acetylindoxyl
- Indole is linked to 2-Formylaminobenzaldehyde
- N-Acetylindoxyl -> N-Acetylisatin
- Formylkynurenine -> L-Kynurenine
- L-Kynurenine is linked to Anthranilate
- L-Kynurenine is linked to 3-Hydroxy- L-kynurenine
- L-Kynurenine is linked to 4-(2-Aminophenyl)-2,4-dioxobutanoate
- 3-Hydroxy- L-kynurenine is linked to 3-Hydroxykynurenamine
- 3-Hydroxy- L-kynurenine is linked to 3-Hydroxyanthranilate
- 3-Hydroxy- L-kynurenine is linked to 4-(2-Amino-3-hydroxyphenyl) -2,4-dioxobutanoate
- 3-Hydroxykynurenamine is linked to 4,8-Dihydroxyquinoline
- 4,8-Dihydroxyquinoline -> Kynurenate
- 3-Hydroxyanthranilate is linked to Anthranilate
- 3-Hydroxyanthranilate -> 2-Aminophenol
- 3-Hydroxyanthranilate is linked to 2-Amino-3-carboxymuconate
- 3-Hydroxyanthranilate -> 3-Methoxyanthranilate
- 2-Aminophenol -> Isophenoxazine
- 2-Amino-3-carboxymuconate -> Quinolinate
- 2-Amino-3-carboxymuconate -> 2-Aminomuconate
- Quinolinate -> Nicotinate and nicotinamide metabolism (dashed line)
- 4-(2-Amino-3-hydroxyphenyl) -2,4-dioxobutanoate -> Xanthurenic
- Indole-3-ethanol <-> Indole-3-acetaldehyde
- 2,3-Dihydroxyindole is linked to Anthranilate
- Tryptamine is linked to L-Tryptophan
- Tryptamine -> Indole-3-acetaldehyde
- Tryptamine is linked to N-Methyltryptamine
- PhenylAla, Tyr and Trp biosynthesis is linked to L-Tryptophan
- Formylanthranilate is linked to Anthranilate
- Formylanthranilate is linked to Formylkynurenine
- 2-Oxoglutarate is linked to 5-(2'-Carboxyethyl)-4,6-dihydroxypicolinate
- Cinnavalininate is linked to 3-Hydroxyanthranilate
- Oxaloacetate is linked to 5-(2'-Carboxyethyl)-4,6-dihydroxypicolinate
- 7,8-Dihydro-7,8-dihydroxykynurenate is linked to 7,8-Dihydroxykynurenate
- 7,8-Dihydro-7,8-dihydroxykynurenate is linked to Kynurenate
- (Z)-5-Oxohex-2-enedioate is linked to 2-Aminomuconate
- 2-Aminomuconate is linked to 2-Aminomuconate
- 5-(3'-Carboxy-3'-oxopropenyl)-4,6-dihydroxypicolin is linked to 5-(3'-Carboxy-3'-oxopropyl) -4,6-dihydroxypicolinate
- 5-(3'-Carboxy-3'-oxopropenyl)-4,6-dihydroxypicolin is linked to 7,8-Dihydroxykynurenate
- 5-(3'-Carboxy-3'-oxopropyl) -4,6-dihydroxypicolinate -> 5-(2'-Formylethyl)-4,6-dihydroxypicolinate
- 5-(2'-Formylethyl)-4,6-dihydroxypicolinate is linked to 5-(2'-Carboxyethyl)-4,6-dihydroxypicolinate
- 8-Methoxykynurenate is linked to Xanthurenic
- C01144 is linked to C00332
- C01144 is linked to C00877
- 2-Oxoadipate is linked to 2-Aminomuconate
- 2-Oxoadipate is linked to C00527
- C00527 is linked to C00877
- Acetyl-CoA is linked to C00332
- Acetyl-CoA -> Glycolysis / Gluconeogenesis (dashed line)

Also drawn, without a connecting line: (Aldh3a2, Aldh1a2, Aldh1a1, ALDH1A4, Aldh2, Aldh9a1); Asmt; Aox1; Mdm2; Ube3a; Rnf25; Dd5 (Ubr5); Maob; 2.6.1.27; Prmt1; AFMID; CYPC12; Cyp2b15; Cyp19a1; Cyp4f1; Cyp2a2; Cyp2c80 (Cyp2c55); Cyp2e1; Cyp2f4; Ido1; Cyp2a1; CYP3A4; Cyp2d2; Ddc; CYP2A13; Cyp1b1; 2.1.1.49; Cyp1a2; Cyp1a1; Cyp2j4; Aanat; 1.7.3.2; 1.14.16.-; 1.1.1.110; Cyp7b1; Tph1; 1.13.11.17; 2.1.1.47; 4.1.99.1; Wars (Wars1); Aldh2; Aldh1a4; 1.1.1.190; Aldh1a2; Aldh9a1; 1.1.1.191; Aldh3a2; Aldh1a1; 1.4.3.2; 1.13.99.3; 4.1.1.43; 1.2.3.7; Abp1 (Aoc1); 1.13.11.23; Inmt; Tdo2; 1.13.12.3; 3.5.1.4; 4.2.1.84; 3.5.5.1; Kynu; 3.2.1.147; Cat; 3.5.1.9; 3.5.1.49; 1.13.11.-; 1.10.3.4; 1.14.16.3; 1.14.13.9; 4.1.1.-; Haao; 1.2.1.-; Aadat; Acmsd; 1.2.1.32; Dhcr24; 1.13.11.10; 1.3.1.18; 1.14.99.2; 3.5.99.5; 1.5.1.-; Hadh; Gcdh; Acat1; Echs1; Ogdh; Hsd17b10

Gene products (48): Ido1, Cyp2j4, Asmt, Prmt1, Aanat, Mdm2, Maob, Ddc, Acat1, Hsd17b10, Echs1, Gcdh, Ogdh, Acmsd, Haao, Kynu, Tdo2, Tph1, Wars1, Cat, Aadat, Dhcr24, Aldh3a2, Cyp7b1, Afmid, Aox1, Ubr5, Aoc1, Inmt, Cyp1a1, Cyp1a2, Cyp2a1, Cyp2a2, Cyp2d2, Cyp2e1, Cyp19a1, Cyp1b1, Cyp2c55, Cyp2b15, Cyp2f4, Cyp4f1, Hadh, Aldh1a2, Aldh1a1, Aldh2, Aldh9a1, Ube3a, Rnf25

Small molecules: Melatonin, 6-Hydroxykynurenate, 4,6-Dihydroxyquinoline, 4-(2-Amino-5-hydroxyphenyl) -2,4-dioxobutanoate, 5-Hydroxykynurenamine, 5-Hydroxy-N-formylkynurenine, N-Acetylindoxyl, 2,3-Dihydroxyindole, 2-Oxoglutarate, Oxaloacetate, 5-(2'-Carboxyethyl)-4,6-dihydroxypicolinate, 5-(2'-Formylethyl)-4,6-dihydroxypicolinate, 5-(3'-Carboxy-3'-oxopropyl) -4,6-dihydroxypicolinate, 5-(3'-Carboxy-3'-oxopropenyl)-4,6-dihydroxypicolin, 7,8-Dihydroxykynurenate, 7,8-Dihydro-7,8-dihydroxykynurenate, Kynurenate, 4-(2-Aminophenyl)-2,4-dioxobutanoate, 2-Formylaminobenzaldehyde, 3-Indoleglycolaldehyde, 5-Hydroxyindolepyruvate, 5-Hydroxy -L-tryptophan, C00332, C01144, C00877, C00527, 2-Oxoadipate, 2-Aminomuconate, Quinolinate, 2-Amino-3-carboxymuconate, 3-Hydroxyanthranilate, Xanthurenic, 4-(2-Amino-3-hydroxyphenyl) -2,4-dioxobutanoate, 4,8-Dihydroxyquinoline, 3-Hydroxykynurenamine, 3-Hydroxy- L-kynurenine, Isophenoxazine, Cinnavalininate, L-Tryptophanyl-tRNA, 3-(2-Aminoethyl) -1H-indol-5-ol, 5-Hydroxyindoleacetaldehyde, 5-Hydroxyindoleacetate, Formyl-5-hydroxykynurenamine, Formyl-N-acetyl-5- methoxykynurenamine, Indolepyruvate, Indolelactate, 3-Methylindolepyruvate, 6-Hydroxyindolelactate, Indole-3-acetate, Indole-3-acetaldehyde, 5-Methoxyindoleacetate, 5-Hydroxyindoleacetylglycine, Indole-3-ethanol, 3-Methyldioxyindole, 2-Formamino benzoylacetate, Indole-3-acetaldoxime, Glucobrassicin, 3-Methoxyanthranilate, 8-Methoxykynurenate, Anthranilate, Formylanthranilate, N-Methylserotonin, N-Methyltryptamine, (Z)-5-Oxohex-2-enedioate, 5-Hydroxykynurenine, N-Acetylisatin, Acetyl-CoA, L-Kynurenine, Formylkynurenine, Indole, Indole-3-acetamide, L-Tryptophan, 2-Aminophenol, 5-Methoxytryptamine, N-Acetylserotonin, 6-Hydroxymelatonin, Tryptamine, 3-Indoleacetonitrile

This is the pathway: Tryptophan metabolism
Organism: Rattus norvegicus. WikiPathways WP270.
This pathway was inferred from Homo sapiens pathway WP465(r30270)] with a 58% conversion rate.
Classified as: tryptophan metabolic pathway

This pathway describes the metabolism of tryptophan, an essential amino acid.
This pathway was originally converted from rat to human, using ortholog information. Original pathway was created by Sebastien Burel.

Notes on components:
- 6-Hydroxykynurenate: 6-Hydroxykynurenate
- 4,6-Dihydroxyquinoline: 4,6-Dihydroxyquinoline
- 4-(2-Amino-5-hydroxyphenyl) -2,4-dioxobutanoate: 4-(2-Amino-5-hydroxyphenyl)-2,4-dioxobutanoate
- 5-Hydroxykynurenamine: 5-Hydroxykynurenamine
- 5-Hydroxy-N-formylkynurenine: 5-Hydroxy-N-formylkynurenine
- N-Acetylindoxyl: N-Acetylindoxyl
- 2-Oxoglutarate: 2-Oxoglutarate
- 5-(2'-Carboxyethyl)-4,6-dihydroxypicolinate: 5-(2'-Carboxyethyl)-4,6-dihydroxypicolinate
- 5-(2'-Formylethyl)-4,6-dihydroxypicolinate: 5-(2'-Formylethyl)-4,6-dihydroxypicolinate
- 5-(3'-Carboxy-3'-oxopropyl) -4,6-dihydroxypicolinate: 5-(3'-Carboxy-3'-oxopropyl)-4,6-dihydroxypicolinate
- 5-(3'-Carboxy-3'-oxopropenyl)-4,6-dihydroxypicolin: 5-(3'-Carboxy-3'-oxopropenyl)-4,6-dihydroxypicolinate
- 7,8-Dihydroxykynurenate: 7,8-Dihydroxykynurenate
- 7,8-Dihydro-7,8-dihydroxykynurenate: 7,8-Dihydro-7,8-dihydroxykynurenate
- Kynurenate: 4-Hydroxy-2-quinolinecarboxylic
- 4-(2-Aminophenyl)-2,4-dioxobutanoate: 4-(2-Aminophenyl)-2,4-dioxobutanoate
- 5-Hydroxy -L-tryptophan: 5-Hydroxy-L-tryptophan
- C00332: Acetoacetyl-CoA
- C01144: (S)-3-Hydroxybutanoyl-CoA
- C00877: Crotonoyl-CoA
- 2-Aminomuconate: 2-Aminomuconate
- 2-Amino-3-carboxymuconate: 2-Amino-3-carboxymuconate
- 3-Hydroxyanthranilate: 3-Hydroxyanthranilate
- 4-(2-Amino-3-hydroxyphenyl) -2,4-dioxobutanoate: 4-(2-Amino-3-hydroxyphenyl)-2,4-dioxobutanoate
- 4,8-Dihydroxyquinoline: 4,8-Dihydroxyquinoline
- 3-Hydroxykynurenamine: 3-Hydroxykynurenamine
- 3-Hydroxy- L-kynurenine: 3-Hydroxy-L-kynurenine
- Isophenoxazine: Isophenoxazine
- Cinnavalininate: Cinnavalininate
- 3-(2-Aminoethyl) -1H-indol-5-ol: 3-(2-Aminoethyl)-1H-indol-5-ol
- 5-Hydroxyindoleacetaldehyde: 5-Hydroxyindoleacetaldehyde
- 5-Hydroxyindoleacetate: 5-Hydroxyindoleacetate
- Formyl-N-acetyl-5- methoxykynurenamine: Formyl-N-acetyl-5-methoxykynurenamine
- Indolepyruvate: Indolepyruvate
- Indolelactate: Indolelactate
- 3-Methylindolepyruvate: 3-Methylindolepyruvate
- 6-Hydroxyindolelactate: 6-Hydroxyindolelactate
- Indole-3-acetate: Indole-3-acetate
- Indole-3-acetaldehyde: Indole-3-acetaldehyde
- 5-Methoxyindoleacetate: 5-Methoxyindoleacetate
- 2-Formamino benzoylacetate: 2-Formaminobenzoylacetate
- Indole-3-acetaldoxime: Indole-3-acetaldoxime
- Glucobrassicin: Glucobrassicin
- 3-Methoxyanthranilate: 3-Methoxyanthranilate
- 8-Methoxykynurenate: 8-Methoxykynurenate
- Formylanthranilate: Formylanthranilate
- N-Methylserotonin: N-Methylserotonin
- N-Methyltryptamine: N-Methyltryptamine
- (Z)-5-Oxohex-2-enedioate: (Z)-5-Oxohex-2-enedioate
- N-Acetylisatin: N-Acetylisatin
- Formylkynurenine: Formylkynurenine
- Indole-3-acetamide: Indole-3-acetamide
- 2-Aminophenol: 2-Aminophenol
- N-Acetylserotonin: N-Acetylserotonin
- 3-Indoleacetonitrile: 3-Indoleacetonitrile